DNAJC11
Organism: Homo sapiens
Identifier: Q9NVH1
Protein name: DnaJ homolog subfamily C member 11

Regulation collected from pathway and interaction resources:
- SMARCA4 (SWI/SNF-related matrix-associated actin-dependent regulator of chromatin subfamily A member 4) regulates transcription of DNAJC11 [PAZAR; PMID 19505939]

Intercellular roles and location: intracellular, transmembrane, transmembrane predicted